MNXR157488: Glucose 1 phosphate thymidylyltransferase

Reaction: DTDPglucose (MNXM1092930) + diphosphate (MNXM11) = D-glucopyranose 1-phosphate (MNXM1364212) + dTTP (MNXM394)
Not balanced or not checked.
Compounds:
- DTDPglucose (MNXM1092930; biggM:dtdpglc)
- diphosphate (MNXM11; chebi:33019), HO7P2, charge -3, SMILES [H]OP(=O)([O-])OP(=O)([O-])[O-]
- D-glucopyranose 1-phosphate (MNXM1364212; chebi:57629), C6H11O9P, charge -2, SMILES O=P([O-])([O-])OC1O[C@H](CO)[C@@H](O)[C@H](O)[C@H]1O
- dTTP (MNXM394; chebi:37568), C10H13N2O14P3, charge -4, SMILES CC1=CN([C@H]2C[C@H](O)[C@@H](COP(=O)([O-])OP(=O)([O-])OP(=O)([O-])[O-])O2)C(=O)NC1=O

The same reaction in each source database:
- BiGG G1PTMT (Glucose 1 phosphate thymidylyltransferase): Diphosphate + DTDPglucose = DTTP C10H13N2O14P3 + D-Glucose 1-phosphate + H+
